Candidate Homo sapiens genes, from OCR of the figure and alias matching: CTNNB1, NOX4, CAT, GSTP1, GCLC

Caption: The signaling pathways and targets of saponins against oxidative stress in AD. (1). Ginsenoside Rh2, Crude saponins from BF, ginsenoside Rd, ginsenoside Rg3, PF11, ginsenoside Rg1, huangjingsterol B, saponin from the fruit of Solanum anguivi, and PGS, increased expression of many antioxidant factors such as GSH-Px, SOD, CAT, etc.; (2). LPNS, Cycloastragenol, PLD, and ginsenoside Re, regulate targets of Nrf2/HO-1 signaling pathway; (3). Ginsenoside Rg1, regulates targets of NF-κB signaling pathways; (4). Dioscintn, regulates targets of RAGE/NOX4signaling pathways; (5). Ginsenoside Rg1, regulates targets of Wnt/GSK-3β/β-catenin signaling pathway; (6). Esculentoside A and Ginsenoside Rb1, regulate targets of PPARγ signaling pathways; (7). Saikosaponin-D, regulates targets of PI3Ksignaling pathway.T above saponins suppress oxidative stress in AD through regulating targets of these signaling pathways
Paper: Therapeutic Candidates for Alzheimer’s Disease: Saponins. Ruifeng Zhang, et al. Int J Mol Sci. 2023 Jul;24(13). PMC10341681, F5
Pathway figure: Signaling pathways and targets of saponins against oxidative stress in AD
